Thiamin degradation pathway (EAWAG Biocatalysis/Biodegradation Database)

Thiamin and thiamine diphosphate act as a critical cofactor in many pathways such as carbohydrate and amino acid metabolism. Thiamin is essential to all living organisms, and in humans, its deficiency causes greater problems than its excess intake (thiamin toxicity is uncommon). Since humans cannot synthesize thiamin, thiamin synthesis by microorganisms is important.
Biodegradation of thiamin is important for its recycling and de novo biosynthesis; therefore, thiamin biodegradation is also called thiamin salvage. Thiamin salvage is essential for the survival of bacteria when thiamin is limited. It also occurs in some archaea and eukaryotes.
Jenkins et al. (2007) describe how formylaminopyrimidine and 5-hydroxy-3-sulfanylpentan-2-one are generated from thiamin hydrolysis in the presence of soil. Bacillus halodurans can then deformylate formylaminopyrimidine to aminopyrimidine using an amidohydrolase, and can further hydrolyze aminopyrimidine to toxopyrimidine using thiaminase II.
Organisms known to start this pathway: Bacillus halodurans.

Reactions in order from the starting compound:
1. Thiamin + 2H2O => Formylaminopyrimidine + 5-Hydroxy-3-sulfanylpentan-2-one; catalysed by no enzyme named; reference: Jenkins AH, Schyns G, Potot S, Sun G, Begley TP. Nat Chem Biol (2007) 3(8): 492-7.
2. Formylaminopyrimidine + H2O => Aminopyrimidine + HCOOH; catalysed by formylaminopyrimidine amidohydrolase (EC 3.5.1.-); rule bt0067: secondary Amide to Carboxylate + primary Amine; reference: Jenkins AH, Schyns G, Potot S, Sun G, Begley TP. Nat Chem Biol (2007) 3(8): 492-7.
3. Aminopyrimidine + H2O => Toxopyrimidine + NH3; catalysed by thiaminase II (EC 3.5.99.2); reference: Jenkins AH, Schyns G, Potot S, Sun G, Begley TP. Nat Chem Biol (2007) 3(8): 492-7.

Text map:
                                                         Thiamin
                                                            |
                                                            |
                                                            | A
                                                            |
                                                            |
                                                            v
                                   Formylaminopyrimidine    +    5-Hydroxy-3-sulfanyl-
                                    Bacillus halodurans              pentan-2-one
                                             |
                                             |
                                             | formylaminopyrimidine
                                             | amidohydrolase
                                             |
                                             v
	                              Aminopyrimidine
                                             |
                                             |
                                             | thiaminase II
                                             |
                                             |
                                             v
                                       Toxopyrimidine
                                             |
                                             |
                                             |
                                             v
                                        Intermediary
                                         Metabolism
                                           (KEGG)